Data on one enzyme class from the literature (BRENDA) (part 8 of 9)
Reaction: ATP + (deoxyribonucleotide)n-3'-hydroxyl + 5'-phospho-(deoxyribonucleotide)m = (deoxyribonucleotide)n+m + AMP + beta-nicotinamide D-nucleotide

Variants (continued):
- R277Q (1.8% of ligase activity of wild-type enzyme, lethal mutation, rate of isolated sealing step is 10% of the activity of wild-type enzyme); Escherichia coli [Zhu 2005]
- R333A the oligonucleotide-binding domain mutation strongly suppresses DNA relaxation; Escherichia coli [Wang 2008]
- R337E (Site-directed mutants: K118R, K118H, K118L, K118P1(CCC), K118P2(CCG), D120E, D120N, D120Y, D120G, D120A, D120V, K294R, K294Q, K294L1(CTG), K2942(CTC), K294P, K294P, R337K, R337Q, R337E, G339A, G339D, G339E, C412A, C412V, C412T, C412M, C415A, C415V, C415T, C415M, C428A, C428T, C433A, C433V, C433T and C433M. Studies show that residue K118 plays an essential role in the adenylation step, residue D120 may facilitate the deadenylation step, residue G339 and C433 may be involved in formation of the phosphodiester bond); Thermus thermophilus [Luo 1996]
- R337K (Site-directed mutants: K118R, K118H, K118L, K118P1(CCC), K118P2(CCG), D120E, D120N, D120Y, D120G, D120A, D120V, K294R, K294Q, K294L1(CTG), K2942(CTC), K294P, K294P, R337K, R337Q, R337E, G339A, G339D, G339E, C412A, C412V, C412T, C412M, C415A, C415V, C415T, C415M, C428A, C428T, C433A, C433V, C433T and C433M. Studies show that residue K118 plays an essential role in the adenylation step, residue D120 may facilitate the deadenylation step, residue G339 and C433 may be involved in formation of the phosphodiester bond); Thermus thermophilus [Luo 1996]
- R337Q (Site-directed mutants: K118R, K118H, K118L, K118P1(CCC), K118P2(CCG), D120E, D120N, D120Y, D120G, D120A, D120V, K294R, K294Q, K294L1(CTG), K2942(CTC), K294P, K294P, R337K, R337Q, R337E, G339A, G339D, G339E, C412A, C412V, C412T, C412M, C415A, C415V, C415T, C415M, C428A, C428T, C433A, C433V, C433T and C433M. Studies show that residue K118 plays an essential role in the adenylation step, residue D120 may facilitate the deadenylation step, residue G339 and C433 may be involved in formation of the phosphodiester bond); Thermus thermophilus [Luo 1996]
- R379A the oligonucleotide-binding domain mutation strongly suppresses DNA relaxation; Escherichia coli [Wang 2008]
- R487A mutant with 6% of wild type activity; Escherichia coli [Wang 2008]
- R510A the helix-hairpin-helix domain mutant retains DNA relaxation function, concordant with the ability to effectively ligate nicks; Escherichia coli [Wang 2008]
- R606A (mutation in BRCT domain, ligation activity is 30-40% lower than that with wild-type enzyme with nicked substrate in excess); Thermus sp. AK16D [Feng 2004]
- R614A mutant with 14% of wild type activity; Escherichia coli [Wang 2008]
- S623A (mutation in BRCT domain, comparable ligation activity with wild-type enzyme with nicked substrate in excess); Thermus sp. AK16D [Feng 2004]
- T599A (mutation in BRCT domain, ligation activity is 30-40% lower than that with wild-type enzyme with nicked substrate in excess); Thermus sp. AK16D [Feng 2004]
- V288A (74% of ligase activity of wild-type enzyme); Escherichia coli [Zhu 2005]
- V289I (mutant enzyme shows reduced reaction rate on both match and mismatch nicked substrates compared to wild-type enzyme); Thermus sp. [Feng 2007]
- V383A the mutant is defective for nick sealing, retaining 4% of wild type activity; Escherichia coli [Wang 2008]
- V624A (mutation in BRCT domain, comparable ligation activity with wild-type enzyme with nicked substrate in excess); Thermus sp. AK16D [Feng 2004]
- Y225A (no effect in vivo, increased Km for NAD+, 25% of wild type activity); Escherichia coli [Sriskanda 1999]
- Y22A (traces of nick joining activity, strongly reduced self-adenylation); Escherichia coli [Sriskanda 2002]
- Y22S (9% of nick joining activity); Escherichia coli [Sriskanda 2002]
- Y35A (2% of nick joining activity, strongly reduced self-adenylation); Escherichia coli [Sriskanda 2002]
- Y35S (23% of nick joining activity); Escherichia coli [Sriskanda 2002]
- Y36A (mutant protein displayes only trace sealing activity); Mimivirus [Benarroch 2006]
- Y39A (reduced adenylate-transfer activity, no effect on DNA-ligation with preadenylated nick); Amsacta moorei entomopoxvirus [Sriskanda 2001a]
- Y40A (reduced adenylate-transfer activity, no effect on DNA-ligation with preadenylated nick); Amsacta moorei entomopoxvirus [Sriskanda 2001a]
- Y49A (nick sealing activity is 6% of wild-type activity); Mimivirus [Benarroch 2006]
- Y51A (adenylate-transfer activity abolished, no effect on DNA-ligation with preadenylated nick); Amsacta moorei entomopoxvirus [Sriskanda 2001a]

Subunits:
- x * 70000, SDS-PAGE; Mimivirus [Benarroch 2006]
- x * 72000, SDS-PAGE; Streptococcus pneumoniae [Meier 2008]
- x * 78000, SDS-PAGE; Thermotoga maritima [Le 2010]
- x * 79487, calculation from nucleotide sequence; Rhodothermus marinus [Thorbjarnardottir 1995]
- x * 80000, SDS-PAGE, DNA-ligase-adenylate intermediate; Helicobacter pylori [Nozaki 1997]
- monomer; Thermus thermophilus, Thermus filiformis, Mycobacterium tuberculosis [Maunders 1993, Lee 2000b, Gong 2004]
- monomer (1 * 74000, SDS-PAGE of denatured and reduced enzyme); Escherichia coli [Maunders 1993, Modrich 1973]
- monomer (1 * 78500, SDS-PAGE); Thermus thermophilus [Takahashi 1984]
- monomer (zonal velocity sedimentation centrifugation, protein is found to be asymmetrically shaped); Amsacta moorei entomopoxvirus [Sriskanda 2001a]

Molecular weight:
- nucleotide sequence; Thermus scotoductus [Jonsson 1994]
- 30000 Da (SDS-PAGE, C-terminal fragment); Geobacillus stearothermophilus [Timson 1999]
- 30040 Da (ESI-mass spectrometry, C-terminal fragment); Geobacillus stearothermophilus [Timson 1999]
- 35790 Da (ESI-mass spectrometry, N-terminal fragment); Geobacillus stearothermophilus [Timson 1999]
- 36000 Da (SDS-PAGE, N-terminal fragment); Geobacillus stearothermophilus [Timson 1999]
- 62000 Da (SDS-PAGE, recombinant enzyme); Amsacta moorei entomopoxvirus [Sriskanda 2001a]
- 70000 Da (x * 70000, SDS-PAGE); Mimivirus [Benarroch 2006]
- 72000 Da (SDS-PAGE); Streptococcus pneumoniae [Meier 2008]
- 72130 Da (calculated from amino acid sequence); Streptococcus pneumoniae [Meier 2008]
- 73610 calculated from amino acid sequence; Escherichia coli [Wang 2008]
- 74000 Da (1 * 74000, SDS-PAGE of denatured and reduced enzyme); Escherichia coli [Maunders 1993, Modrich 1973]
- 74260 Da (Q-TOF-MS-mass spectrometry, non-adenylated form); Pseudoalteromonas haloplanktis [Georlette 2000]
- 74590 Da (Q-TOF-mass spectrometry, adenylated form); Pseudoalteromonas haloplanktis [Georlette 2000]
- 75000 Da (SDS-PAGE, recombinant protein); Wolbachia endosymbiont of Brugia malayi [Shrivastava 2012]
- 75080 Da (calculated from amino acid sequence); Staphylococcus aureus [Han 2009]
- 75290 Da (mass spectrometry); Staphylococcus aureus [Kaczmarek 2001]
- 75940 Da (calculated from DNA-sequence); Thermus filiformis [Lee 2000b]
- 76000 Da (SDS-PAGE, recombinant protein); Escherichia coli [Sriskanda 1999]
- 77000 Da (sedimentation equilibrium ultracentrifugation); Escherichia coli [Maunders 1993, Modrich 1973]
- 78000 Da (x * 78000, SDS-PAGE); Thermotoga maritima [Le 2010]
- 78500 Da (1 * 78500, SDS-PAGE); Thermus thermophilus [Takahashi 1984]
- 79487 Da (x * 79487, calculation from nucleotide sequence); Rhodothermus marinus [Thorbjarnardottir 1995]
- 80000 Da (x * 80000, SDS-PAGE, DNA-ligase-adenylate intermediate); Helicobacter pylori [Nozaki 1997]
- 80400 Da (sedimentation equilibrium ultracentrifugation); Thermus thermophilus [Takahashi 1984]
- 82000 Da (SDS-PAGE); Aquifex pyrophilus [Lim 2001b]

pH optimum:
- 6.5 (NAD+/nicotinamide nucleotide exchange reaction); Escherichia coli [Engler 1982]
- 6.8; Deinococcus radiodurans [Blasius 2007]
- 7; Deinococcus radiodurans [Le 2008]
- 7 (wild-type enzyme); Thermus filiformis [Jeon 2004]
- 7.4-7.6 (Tris-HCl buffer); Thermus thermophilus [Takahashi 1984]
- 7.5-8 (Tris-HCl buffer); Escherichia coli [Engler 1982, Maunders 1993]
- 8; Thermus thermophilus, Aquifex aeolicus, Mycobacterium tuberculosis, Wolbachia endosymbiont of Brugia malayi [Maunders 1993, Tong 2000, Srivastava 2007, Shrivastava 2012]
- 8 (collidine/HCl buffer); Thermus thermophilus [Takahashi 1984]
- 8 (sodium phosphate buffer); Escherichia coli [Engler 1982, Maunders 1993]
- 8 (with Hind III digested plasmid as substrate); Thermotoga maritima [Le 2010]
- 8-8.6; Aquifex pyrophilus [Lim 2001b]
- 8.5; Staphylococcus aureus [Kaczmarek 2001]
- 8.5 (mutant enzyme DELTA582-667); Thermus filiformis [Jeon 2004]
- 8.6; Pseudoalteromonas haloplanktis [Georlette 2000]
- 9; Melanoplus sanguinipes [Lu 2004]

pH range:
- 5.6-7.5 (50% of maximal activity at pH 5.6 and 7.5, potassium phosphate buffer); Escherichia coli [Maunders 1993]
- 6.5-9; Amsacta moorei entomopoxvirus, Escherichia coli [Sriskanda 2001a, Sriskanda 2001b]
- 6.5-9.5 (more than 60% of maximal activity between pH 7.5 and 8.5); Mycobacterium tuberculosis [Srivastava 2007]
- 7-9; Thermotoga maritima [Le 2010]
- 7.5-10.5 (very low activity above or below this range); Pseudoalteromonas haloplanktis [Georlette 2000]
- 7.5-8.5; Wolbachia endosymbiont of Brugia malayi [Shrivastava 2012]
- 7.7-9.7 (about 70% of maximal activity at pH 7.7-9.7); Melanoplus sanguinipes [Lu 2004]

Temperature optimum:
- 10-15 °C (ligation of cohesive ends); Escherichia coli [Maunders 1993]
- 20 °C (mutant enzyme L15F has 20fold lower ligation activity in vitro than wild-type enzyme); Escherichia coli [Lavesa-Curto 2004]
- 24-37 °C (cohesive-end DNA restriction fragments); Thermus thermophilus [Maunders 1993, Takahashi 1984]
- 25 °C; Escherichia coli, Wolbachia endosymbiont of Brugia malayi [Lim 2001b, Shrivastava 2012]
- 27.7 °C (p(dT)8, joining of thymidylate oligomers in the presence of poly(dA) as a template); Thermus thermophilus [Takahashi 1984]
- 30 °C; Deinococcus radiodurans [Blasius 2007]
- 34.5 °C (p(dT)10, joining of thymidylate oligomers in the presence of poly(dA) as a template); Thermus thermophilus [Takahashi 1984]
- 37 °C; Melanoplus sanguinipes [Lu 2004]
- 37 °C (p(dT)12-18, joining of thymidylate oligomers in the presence of poly(dA) as a template); Thermus thermophilus [Takahashi 1984]
- 40 °C; Escherichia coli [He 2011]
- 42 °C (mutant enzyme L15F has 60fold lower ligation activity in vitro than wild-type enzyme); Escherichia coli [Lavesa-Curto 2004]
- 50 °C; Thermus aquaticus [Lim 2001b]
- 55 °C; Rhodothermus marinus [Thorbjarnardottir 1995]
- 60 °C; Deinococcus radiodurans [Le 2008]
- 60 °C (with Hind III digested plasmid as substrate); Thermotoga maritima [Le 2010]
- 65 °C; Thermus thermophilus [Luo 1996, Thorbjarnardottir 1995]
- 65 °C (above 65°C); Aquifex pyrophilus [Lim 2001b]
- 65 °C (blunt-end ligation); Thermus thermophilus [Takahashi 1986]
- 65-72 °C (nick-closing activity); Thermus thermophilus [Maunders 1993, Takahashi 1984]
- 70 °C (mutant enzyme DELTA582-667 and wild-type enzyme, activity of mutant enzyme DELTA582-667 is 50% of wild-type activity); Thermus filiformis [Jeon 2004]

Temperature range:
- 15-75 °C (active in this range); Thermus scotoductus [Thorbjarnardottir 1995]
- 15-85 °C (nick-closing activity observed in the range); Thermus thermophilus [Takahashi 1984]
- 20-37 °C (activity at 20°C is lower than at 37°C); Escherichia coli [Zimmerman 1983]
- 20-90 °C; Thermus aquaticus [Lim 2001b]
- 30-90 °C; Aquifex pyrophilus [Lim 2001b]
- 31-45 °C (about 70% of maximal activity at 31°C and at 45°C); Melanoplus sanguinipes [Lu 2004]
- 5-50 °C; Escherichia coli [Lim 2001b]
- 5-75 °C (active in this range); Rhodothermus marinus [Thorbjarnardottir 1995]
- 50-70 °C; Thermotoga maritima [Le 2010]
- 50-80 °C (50°C: about 50% of maximal activity of wild-type enzyme and of mutant enzyme DELTA582-667, 80°C: about 50% of maximal activity of wild-type enzyme and mutant enzyme DELTA582-667); Thermus filiformis [Jeon 2004]

pH stability:
- 7.2-8.8 (the enzyme retains over 80% of its activity after holding a pH ranging from 7.2 to 8.8 for 1 h at 80°C); Thermotoga maritima [Le 2010]

Thermal stability:
- thermal stability is increased by cofactor binding; Escherichia coli, Thermus scotoductus [Georlette 2003]
- 100 °C (the half-life of heat inactivation at 100°C is about 3 min); Deinococcus radiodurans [Le 2008]
- 24 °C (stable for 1 week); Thermus thermophilus [Takahashi 1984]
- 37 °C (stable for 1 week); Thermus thermophilus [Takahashi 1984]
- 4 °C (activity decreases remarkably below 4°C); Thermus thermophilus [Takahashi 1984]
- 65 °C (2 days, 50% loss of activity); Thermus thermophilus [Takahashi 1984]
- 70 °C (wild-type enzyme is stable for 40 min, about 20% loss of activity after 180 min. Mutant enzyme DELTA582-667 loses 20% of its activity after 80 min and 90% of its activity after 170 min); Thermus filiformis [Jeon 2004]
- 72 °C (2 h, stable below, destabilized above); Thermus thermophilus [Takahashi 1986]
- 90 °C (wild-type enzyme is stable for 20 min, about 50% loss of activity after 100 min. Mutant enzyme DELTA582-667 loses 30% of its initial activity after 40 min, completely loses activity after 80 min); Thermus filiformis [Jeon 2004]
- 91 °C (half-life: 26 min); Thermus scotoductus [Thorbjarnardottir 1995]
- 91 °C (half-life: 7 min); Rhodothermus marinus [Thorbjarnardottir 1995]
- 95 °C (50% of activity lost within 15 min); Thermus aquaticus [Lim 2001b]
- 95 °C (50% of activity lost within 5 min); Escherichia coli [Lim 2001b]
- 95 °C (60 min, less than 25% of activity lost); Aquifex pyrophilus [Lim 2001b]
- 95 °C (the purified enzyme has a half-life of over 30 min at 95°C); Thermotoga maritima [Le 2010]

Stability:
- the guanidine hydrochloride-induced equilibrium unfolding of deadenylated and adenylated enzyme form can be described by a four-state transition model; Thermus scotoductus [Georlette 2004]

Storage:
- -20°C, 20 mM Tris/HCl, pH 7.1, 50 mM NaCl, 0.1 mM EDTA, 50% glycerol; Pseudoalteromonas haloplanktis [Georlette 2000]
- -80°C; Amsacta moorei entomopoxvirus, Escherichia coli [Sriskanda 2001a, Sriskanda 2001b]
- -80°C, 10% glycerol; Geobacillus stearothermophilus [Timson 1999]
- 4°C, stable for several months; Thermus thermophilus [Takahashi 1984]

Crystal structure:
- adenylation domain of NAD+-dependent ligase with bound AMP; Mycobacterium tuberculosis [Srivastava 2005]
- crystals of adenylation domain are grown by vapor diffusion using hanging drops. Crystals belong to space group C2 with unit cell parameters of a = 90.2 A, b = 86.1 A, c = 57.1 A and beta = 101°. Visualization of NAD+ recognition by an NAD+-dependent ligase; Enterococcus faecalis [Gajiwala 2004]
- hanging drop vapor diffusion method, using 2.1-2.5 M ammonium sulfate and 0.1 M MES or HEPES pH 6.8-7.5; Staphylococcus aureus [Han 2009]
- hanging drop vapour phase diffusion method, K114A mutant protein fragment; Geobacillus stearothermophilus [Singleton 1999]
- microseeding technique; Thermus filiformis [Lee 2000a]
- sitting drop vapor diffusion method at 22°C. 2.3 A crystal structure of Escherichia coli LigA bound to an adenylylated nick, which captures LigA in a state poised for strand closure and reveals the basis for nick recognition. LigA envelops the DNA within a protein clamp; Escherichia coli [Nandakumar 2007]
- vapor diffusion method; Thermus filiformis [Lee 2000b]

Cloning:
- 1-318 fragment with K114A mutation; Geobacillus stearothermophilus [Singleton 1999]
- adenylation domain; Enterococcus faecalis [Gajiwala 2004]
- capable of complementing DNA-ligase-deficient yeast, wild type and mutants expressed in Escherichia coli BL21(DE3); Escherichia coli [Sriskanda 1999]
- deletion mutants, expression in Escherichia coli; Thermus filiformis [Jeon 2004]
- expressed in Escherichia coli; Pseudoalteromonas haloplanktis, Aquifex pyrophilus, Aquifex aeolicus, Deinococcus radiodurans, Thermus aquaticus, Thermus thermophilus [Georlette 2000, Lim 2001b, Tong 2000, Le 2008, Ignatov 2009]
- expressed in Escherichia coli BL21 (DE3); Escherichia coli [Sriskanda 2002, Sriskanda 2001b]
- expressed in Escherichia coli BL21 (DE3) cells; Streptococcus pneumoniae [Meier 2008]
- expressed in Escherichia coli BL21(DE3) cells; Staphylococcus aureus, Haemophilus influenzae, Escherichia coli, Streptococcus pneumoniae, Mycoplasma pneumoniae, Thermotoga maritima [Han 2009, Mills 2011, Le 2010, Chauleau 2016]
- expressed in Escherichia coli BL21(DE3) cells Escherichia coli; Escherichia coli [Wang 2008]
- expressed in Escherichia coli BL26; Thermus filiformis [Lee 2000a]
- expressed in Escherichia coli GR501, that contains a temperature sensitive mutation in ligA and is therefore unable to grow above 42°C, expression of protein enables Escherichia coli GR501 at 44°C; Mycobacterium tuberculosis, Streptomyces coelicolor [Wilkinson 2003]
- expressed in Escherichia coli GR501, that contains a temperature sensitive mutation in ligA and is therefore unable to grow above 42°C, expression of protein enables Escherichia coli GR501 to grow at 44°C; Escherichia coli [Wilkinson 2003]
- expressed in Escherichia coli Rosetta cells; Wolbachia sp. subsp. Brugia malayi [Shrivastava 2015]
- expression in Escherichia coli; Staphylococcus aureus, Melanoplus sanguinipes [Gul 2004, Lu 2004]
- full length and truncated enzymes expressed in Escherichia coli BL21 (DE3); Aquifex pyrophilus [Lim 2001a]
- ligase fragments and mutant; Escherichia coli [Wilkinson 2005]
- N-terminal fragment 1-318 and C-terminal fragment starting from position 397 seperately expressed in Escherichia coli BL21; Geobacillus stearothermophilus [Timson 1999]
- native and mutant enzymes in Escherichia coli BL21 (DE3); Amsacta moorei entomopoxvirus [Sriskanda 2001a]
- native and selenomethionine-substituted enzyme; Thermus filiformis [Lee 2000b]
- overexpressed as a His-tagged fusion protein in Escherichia coli; Wolbachia endosymbiont of Brugia malayi [Shrivastava 2012]
- overexpression in Escherichia coli; Thermus scotoductus, Rhodothermus marinus [Thorbjarnardottir 1995]
- produced in Escherichia coli as a His10-LigA fusion; Mycobacterium tuberculosis [Gong 2004]
- recombinantly expressed; Staphylococcus aureus, Streptococcus pneumoniae [Stokes 2011]
- wild type and fragments expressed in Escherichia coli GI724; Staphylococcus aureus [Kaczmarek 2001]
- wild-type and mutant forms of LigN are expressed in Escherichia coli; Haloferax volcanii [Poidevin 2006]
- wild-type and mutant proteins Y36A, D46A, Y49A, D50A, and K113A are produced in Escherichia coli; Mimivirus [Benarroch 2006]

Purification:
- DEAE column chromatography and phosphor-cellulose column chromatography; Thermus thermophilus [Ignatov 2009]
- DEAE column chromatographyand phosphor-cellulose column chromatography; Thermus aquaticus [Ignatov 2009]
- fragments overexpressed in Escherichia coli; Geobacillus stearothermophilus [Timson 1999]
- heat treatment and immobilized metal affinity column chromatography; Thermotoga maritima [Le 2010]
- His-Bind column chromatography; Mycobacterium tuberculosis [Korycka-Machala 2017]
- His-tag used for purification of recombinant enzymes; Escherichia coli [Sriskanda 1999]
- His10-LigA fusion; Mycobacterium tuberculosis [Gong 2004]
- HisTrap FF column chromatography, hydroxyapatite type I column chromatography, and HiPrep Q column chromatography; Staphylococcus aureus [Han 2009]
- large scale; Escherichia coli [Panasenko 1978]
- MimiLIG is produced in Escherichia coli as a His10-Smt3 fusion and purified from a soluble bacterial lysate by Ni2+-agarose chromatography; Mimivirus [Benarroch 2006]
- Ni-agarose column chromatography; Escherichia coli [Wang 2008]
- Ni-agarose column chromatography, and Superdex 200 gel filtration; Escherichia coli [Chauleau 2016]
- Ni-NTA agarose column chromatography; Wolbachia sp. subsp. Brugia malayi [Shrivastava 2015]
- recombinant; Haloferax volcanii, Deinococcus radiodurans, Escherichia coli [Poidevin 2006, Blasius 2007, Nandakumar 2007]
- recombinant enzyme; Melanoplus sanguinipes [Lu 2004]
- recombinant enzyme from Escherichia coli; Pseudoalteromonas haloplanktis [Georlette 2000]
- recombinant enzymes using His-tag; Amsacta moorei entomopoxvirus [Sriskanda 2001a]
- recombinant protein; Thermus filiformis, Aquifex pyrophilus [Lee 2000a, Lim 2001b]
- recombinant protein from Escherichia coli GR501 using His-tag; Escherichia coli, Mycobacterium tuberculosis, Streptomyces coelicolor [Wilkinson 2003]
- recombinant protein using His-tag; Escherichia coli [Sriskanda 2001b]
- recombinant proteins; Aquifex pyrophilus [Lim 2001a]
- recombinant proteins from Escherichia coli; Staphylococcus aureus [Kaczmarek 2001]
- Sepharose column chromatography and hydroxyapatite column chromatography; Streptococcus pneumoniae [Meier 2008]
- wild-type and mutants expressed in Escherichia coli; Thermus filiformis [Jeon 2004]

Enzyme: EC 6.5.1.2: DNA ligase (NAD+).

References:
[Engler 1982] Engler, M.J.; Richardson, C.C. DNA ligases (1982), The Enzymes, 3rd Ed. (Boyer, P. D. , ed. ), 15, 3-29.
[Maunders 1993] Maunders, M.J. DNA and RNA ligases (EC 6.5.1.1, EC 6.5.1.2, and EC 6.5.1.3) (1993), Methods Mol. Biol., 16, 213-230.
[Takahashi 1986] Takahashi, M.; Uchida, T. Thermophilic HB8 DNA ligase: effects of polyethylene glycols and polyamines on blunt-end ligation of DNA (1986), J. Biochem., 100, 123-131.
[Takahashi 1984] Takahashi, M.; Yamaguchi, E.; Uchida, T. Thermophilic DNA ligase. Purification and properties of the enzyme from Thermus thermophilus HB8 (1984), J. Biol. Chem., 259, 10041-10047.
[Zimmerman 1983] Zimmerman, S.B.; Pheiffer, B.H. Macromolecular crowding allows blunt-end ligation by DNA ligases from rat liver or Escherichia coli (1983), Proc. Natl. Acad. Sci. USA, 80, 5852-5856.
[Panasenko 1978] Panasenko, S.M.; Alazard, R.J.; Lehman, I.R. A simple, three-step procedure for the large scale purification of DNA ligase from a hybrid lysogen constructed in vitro (1978), J. Biol. Chem., 253, 4590-4592.
[Modrich 1973] Modrich, P.; Anraku, Y.; Lehman, I.R. Deoxyribonucleic acid ligase. Isolation and physical characterization of the homogenous enzyme from Escherichia coli (1973), J. Biol. Chem., 248, 7475-7501.
[Nozaki 1997] Nozaki, T.; Masutani, M.; Noda, T.; Saito, D.; Sugiyama, T.; Takato, T.; Wakabayashi, K.; Nakagama, H.; Sugimura, T. Helicobacter pylori extracts exhibit nicotinamide adenine dinucleotide-derived adenylation but not mono(adenosine 5'-diphosphate-ribosyl)ation of DNA ligase (1997), Jpn. J. Cancer Res., 88, 921-924.
[Luo 1996] Luo, J.; Barany, F. Identification of essential residues in Thermus thermophilus DNA ligase (1996), Nucleic Acids Res., 24, 3079-3085.
[Thorbjarnardottir 1995] Thorbjarnardottir, S.H.; Jonsson, Z.O.; Andresson, O.S.; Kristjansson, J.K.; Eggertsson, G.; Palsdottir, A. Cloning sequence analysis of the DNA ligase-encoding gene of Rhodothermus marinus, and overproduction, purification and characterization of two thermophilic DNA ligase (1995), Gene, 161, 1-6.
[Jonsson 1994] Jonsson, Z.O.; Thorbjarnardottir, S.H.; Eggertsson, G.; Palsdottir, A. Sequence of the DNA ligase-encoding gene from thermus scotoductus and conserved motifs in DNA ligases (1994), Gene, 151, 177-180.
[Lee 2000a] Lee, J.Y.; Kim, H.K.; Chang, C.; Eom, S.H.; Hwang, K.Y.; Cho, Y.; Yu, Y.G.; Ryu, S.E.; Kwon, S.T.; Suh, S.W. Crystallization and preliminary x-ray crystallographic analysis of NAD+-dependent DNA ligase from Thermus filiformis (2000), Acta Crystallogr. Sect. D, D56, 357-358.
[Lim 2001a] Lim, J.H.; Choi, J.; Kim, W.; Ahn, B.Y.; Han, Y.S. Mutational analyses of Aquifex pyrophilus DNA ligase define essential domains for self-adenylation and DNA binding activity (2001), Arch. Biochem. Biophys., 388, 253-260.
[Lee 2000b] Lee, J.Y.; Chang, C.; Song, H.K.; Moon, J.; Yang, J.K.; Kim, H.K.; Kwon, S.T.; Suh, S.W. Crystal structure of NAD+-dependent DNA ligase: modular architecture and functional implications (2000), EMBO J., 19, 1119-1129.
[Georlette 2000] Georlette, D.; Jonsson, Z.O.; Van Petegem, F.; Chessa, J.P.; Van Beeumen, J.; Hubscher, U.; Gerday, C. A DNA ligase from the psychrophile Pseudoalteromonas haloplanktis gives insights into the adaptation of proteins to low temperatures (2000), Eur. J. Biochem., 267, 3502-3512.
[Lim 2001b] Lim, J.H.; Choi, J.; Han, S.J.; Kim, S.H.; Hwang, H.Z.; Jin, D.K.; Ahn, B.Y.; Han, Y.S. Molecular cloning and characterization of thermostable DNA ligase from Aquifex pyrophilus, a hyperthermophilic bacterium (2001), Extremophiles, 5, 161-168.
[Kaczmarek 2001] Kaczmarek, F.S.; Zaniewski, R.P.; Gootz, T.D.; Danley, D.E.; Mansour, M.N.; Griffor, M.; Kamath, A.V.; Cronan, M.; Mueller, J.; Sun, D.; Martin, P.K.; Benton, B.; McDowell, L.; Biek, D.; Schmid, M.B. Cloning and functional characterization of an NAD(+)-dependent DNA ligase from Staphylococcus aureus (2001), J. Bacteriol., 183, 3016-3024.
[Sriskanda 2001a] Sriskanda, V.; Moyer, R.W.; Shuman, S. NAD+-dependent DNA ligase encoded by a eukaryotic virus (2001), J. Biol. Chem., 276, 36100-36109.
[Sriskanda 2002] Sriskanda, V.; Shuman, S. Conserved residues in domain Ia are required for the reaction of Escherichia coli DNA ligase with NAD+ (2002), J. Biol. Chem., 277, 9695-9700.
[Georlette 2003] Georlette, D.; Blaise, V.; Dohmen, C.; Bouillenne, F.; Damien, B.; Depiereux, E.; Gerday, C.; Uversky, V.N.; Feller, G. Cofactor Binding modulates the conformational stabilities and unfolding patterns of NAD+-dependent DNA ligases from Escherichia coli and Thermus scotoductus (2003), J. Biol. Chem., 278, 49945-49953.
[Timson 1999] Timson, D.J.; Wigley, D.B. Functional domains of an NAD+-dependent DNA ligase (1999), J. Mol. Biol., 285, 73-83.
[Sriskanda 1999] Sriskanda, V.; Schwer, B.; Ho, C.K.; Shuman, S. Mutational analysis of Escherichia coli DNA ligase identifies amino acids required for nick-ligation in vitro and for in vivo complementation of the growth of yeast cells deleted for CDC9 and LIG4 (1999), Nucleic Acids Res., 27, 3953-3963.
[Tong 2000] Tong, J.; Barany, F.; Cao, W. Ligation reaction specificities of an NAD+-dependent DNA ligase from the hyperthermophile Aquifex aeolicus (2000), Nucleic Acids Res., 28, 1447-1454.
[Sriskanda 2001b] Sriskanda, V.; Shuman, S. A second NAD+-dependent DNA ligase (LigB) in Escherichia coli (2001), Nucleic Acids Res., 29, 4930-4934.
[Wilkinson 2003] Wilkinson, A.; Sayer, H.; Bullard, D.; Smith, A.; Day, J.; Kieser, T.; Bowater, R. NAD+-dependent DNA ligases of Mycobacterium tuberculosis and Streptomyces coelicolor (2003), Proteins Struct. Funct. Genet., 51, 321-326.
[Singleton 1999] Singleton, M.R.; Hakansson, K.; Timson, D.J.; Wigley, D.B. Structure of the adenylation domain of an NAD+-dependent DNA ligase (1999), Structure, 7, 35-42.
[Gul 2004] Gul, S.; Brown, R.; May, E.; Mazzulla, M.; Smyth, M.G.; Berry, C.; Morby, A.; Powell, D.J. Staphylococcus aureus DNA ligase: characterization of its kinetics of catalysis and development of a high-throughput screening compatible chemiluminescent hybridization protection assay (2004), Biochem. J., 383, 551-559.
[Feng 2004] Feng, H.; Parker, J.M.; Lu, J.; Cao, W. Effects of deletion and site-directed mutations on ligation steps of NAD+-dependent DNA ligase: a biochemical analysis of BRCA1 C-terminal domain (2004), Biochemistry, 43, 12648-12659.
[Lu 2004] Lu, J.; Tong, J.; Feng, H.; Huang, J.; Afonso, C.L.; Rock, D.L.; Barany, F.; Cao, W. Unique ligation properties of eukaryotic NAD+-dependent DNA ligase from Melanoplus sanguinipes entomopoxvirus (2004), Biochim. Biophys. Acta, 1701, 37-48.
[Wilkinson 2005] Wilkinson, A.; Smith, A.; Bullard, D.; Lavesa-Curto, M.; Sayer, H.; Bonner, A.; Hemmings, A.; Bowater, R. Analysis of ligation and DNA binding by Escherichia coli DNA ligase (LigA) (2005), Biochim. Biophys. Acta, 1749, 113-122.
[Georlette 2004] Georlette, D.; Blaise, V.; Bouillenne, F.; Damien, B.; Thorbjarnardottir, S.H.; Depiereux, E.; Gerday, C.; Uversky, V.N.; Feller, G. Adenylation-dependent conformation and unfolding pathways of the NAD+-dependent DNA ligase from the thermophile Thermus scotoductus (2004), Biophys. J., 86, 1089-1104.
[Jeon 2004] Jeon, H.J.; Shin, H.J.; Choi, J.J.; Hoe, H.S.; Kim, H.K.; Suh, S.W.; Kwon, S.T. Mutational analyses of the thermostable NAD+-dependent DNA ligase from Thermus filiformis (2004), FEMS Microbiol. Lett., 237, 111-118.
[Gong 2004] Gong, C.; Martins, A.; Bongiorno, P.; Glickman, M.; Shuman, S. Biochemical and genetic analysis of the four DNA ligases of mycobacteria (2004), J. Biol. Chem., 279, 20594-20606.
[Zhu 2005] Zhu, H.; Shuman, S. Structure-guided mutational analysis of the nucleotidyltransferase domain of Escherichia coli NAD+-dependent DNA ligase (LigA) (2005), J. Biol. Chem., 280, 12137-12144.
[Srivastava 2005] Srivastava, S.K.; Tripathi, R.P.; Ramachandran, R. NAD+-dependent DNA ligase (Rv3014c) from Mycobacterium tuberculosis. Crystal structure of the adenylation domain and identification of novel inhibitors (2005), J. Biol. Chem., 280, 30273-30281.
[Lavesa-Curto 2004] Lavesa-Curto, M.; Sayer, H.; Bullard, D.; MacDonald, A.; Wilkinson, A.; Smith, A.; Bowater, L.; Hemmings, A.; Bowater, R.P. Characterization of a temperature-sensitive DNA ligase from Escherichia coli (2004), Microbiology, 150, 4171-4180.
[Gajiwala 2004] Gajiwala, K.S.; Pinko, C. Structural rearrangement accompanying NAD+ synthesis within a bacterial DNA ligase crystal (2004), Structure, 12, 1449-1459.
[Feng 2007] Feng, H. Mutational analysis of bacterial NAD+-dependent DNA ligase: role of motif IV in ligation catalysis (2007), Acta Biochim. Biophys. Sin., 39, 608-616.
[Poidevin 2006] Poidevin, L.; MacNeill, S.A. Biochemical characterisation of LigN, an NAD+-dependent DNA ligase from the halophilic euryarchaeon Haloferax volcanii that displays maximal in vitro activity at high salt concentrations (2006), BMC Mol. Biol., 7, 44.
[Blasius 2007] Blasius, M.; Buob, R.; Shevelev, I.V.; Hubscher, U. Enzymes involved in DNA ligation and end-healing in the radioresistant bacterium Deinococcus radiodurans (2007), BMC Mol. Biol., 8, 69.
[Nandakumar 2007] Nandakumar, J.; Nair, P.A.; Shuman, S. Last stop on the road to repair: structure of E. coli DNA ligase bound to nicked DNA-adenylate (2007), Mol. Cell, 26, 257-271.
[Srivastava 2007] Srivastava, S.K.; Dube, D.; Kukshal, V.; Jha, A.K.; Hajela, K.; Ramachandran, R. NAD+-dependent DNA ligase (Rv3014c) from Mycobacterium tuberculosis: novel structure-function relationship and identification of a specific inhibitor (2007), Proteins, 69, 97-111.
[Benarroch 2006] Benarroch, D.; Shuman, S. Characterization of mimivirus NAD+-dependent DNA ligase (2006), Virology, 353, 133-143.
[Meier 2008] Meier, T.I.; Yan, D.; Peery, R.B.; McAllister, K.A.; Zook, C.; Peng, S.B.; Zhao, G. Identification and characterization of an inhibitor specific to bacterial NAD+-dependent DNA ligases (2008), FEBS J., 275, 5258-5271.
[Wang 2008] Wang, L.K.; Nair, P.A.; Shuman, S. Structure-guided mutational analysis of the OB, HhH, and BRCT domains of Escherichia coli DNA ligase (2008), J. Biol. Chem., 283, 23343-23352.
[Le 2008] Le, D.; Hua, X.; Huang, L.; Gao, G.; Lu, H.; Xu, Z.; Tian, B.; Hua, Y. Biochemical characterization of two DNA ligases from Deinococcus radiodurans (2008), Protein Pept. Lett., 15, 600-605.
[Han 2009] Han, S.; Chang, J.S.; Griffor, M. Structure of the adenylation domain of NAD+-dependent DNA ligase from Staphylococcus aureus (2009), Acta Crystallogr. Sect. F, 65, 1078-1082.
[Ignatov 2009] Ignatov, K.B.; Kramarov, V.M. DNA ligases from thermophilic bacteria enhance PCR amplification of long DNA sequences (2009), Biochemistry, 74, 557-561.
[Mills 2011] Mills, S.D.; Eakin, A.E.; Buurman, E.T.; Newman, J.V.; Gao, N.; Huynh, H.; Johnson, K.D.; Lahiri, S.; Shapiro, A.B.; Walkup, G.K.; Yang, W.; Stokes, S.S. Novel bacterial NAD+-dependent DNA ligase inhibitors with broad-spectrum activity and antibacterial efficacy in vivo (2011), Antimicrob. Agents Chemother., 55, 1088-1096.
[Le 2010] Le, Y.; Peng, J.; Pei, J.; Li, H.; Duan, Z.; Shao, W. Properties of an NAD+-dependent DNA ligase from the hyperthermophile Thermotoga maritima and its application in PCR amplification of long DNA fragments (2010), Enzyme Microb. Technol., 46, 113-117.
[He 2011] He, X.; Ni, X.; Wang, Y.; Wang, K.; Jian, L. Electrochemical detection of nicotinamide adenine dinucleotide based on molecular beacon-like DNA and E. coli DNA ligase (2011), Talanta, 83, 937-942.
[Stokes 2011] Stokes, S.S.; Huynh, H.; Gowravaram, M.; Albert, R.; Cavero-Tomas, M.; Chen, B.; Harang, J.; Loch, J.T.; Lu, M.; Mullen, G.B.; Zhao, S.; Liu, C.F.; Mills, S.D. Discovery of bacterial NAD+-dependent DNA ligase inhibitors: optimization of antibacterial activity (2011), Bioorg. Med. Chem. Lett., 21, 4556-4560.
[Shrivastava 2012] Shrivastava, N.; Nag, J.K.; Misra-Bhattacharya, S. Molecular characterization of NAD+-dependent DNA ligase from Wolbachia endosymbiont of lymphatic filarial parasite Brugia malayi (2012), PLoS ONE, 7, e41113.
[Shrivastava 2015] Shrivastava, N.; Nag, J.K.; Pandey, J.; Tripathi, R.P.; Shah, P.; Siddiqi, M.I.; Misra-Bhattacharya, S. Homology modeling of NAD+-dependent DNA ligase of the Wolbachia endosymbiont of Brugia malayi and its drug target potential using dispiro-cycloalkanones (2015), Antimicrob. Agents Chemother., 59, 3736-3747 .
[Korycka-Machala 2017] Korycka-Machala, M.; Nowosielski, M.; Kuron, A.; Rykowski, S.; Olejniczak, A.; Hoffmann, M.; Dziadek, J. Naphthalimides selectively inhibit the activity of bacterial, replicative DNA ligases and display bactericidal effects against tubercle bacilli (2017), Molecules, 22, pii: E154 .
[Chauleau 2016] Chauleau, M.; Shuman, S. Kinetic mechanism and fidelity of nick sealing by Escherichia coli NAD+-dependent DNA ligase (LigA) (2016), Nucleic Acids Res., 44, 2298-2309 .